Virtual Cell model: Brown et al 2011 Purkinje Biochem-Electrophysiol SCA (part 2 of 8)

This is the PPR Model, a simplified model of the cerebellar Purkinje neuron that combines electrophysiology with detailed biochemistry. This model accompanies the 2010 manuscript entitled "Virtual NEURON: a Strategy For Merged Biochemical and Electrophysiological Modeling" by Sherry-Ann Brown, Ion Moraru, James Schaff, and Leslie M. Loew.

The PPR model developed in NEURON can be accessed in ModelDb (http://senselab.med.yale.edu/ModelDb/) by searching for the authors. 

Compartment mapping to manuscript description in Figure 1b:

i - soma
ii - maindendite
iii - smoothdistaldendriteshort
iv - smoothdistaldendritelong
v - spinydistaldendrite
vi - adjacentdendrite
vii - spine
viii - IO1smoooth
ix - IO1spiny
x - IO2smooth
xi - IO2spiny
xii - IO3smooth
xiii - IO3spiny
xiv - IO4smooth
xv - IO4spiny
xvi - IO5spiny
xvii - IO6spiny

26. CaEGate_h_smoothdistdenlong: (nothing) => hCaE_smDlongM [smDlongM]
   rate = (1000.0 * stim * (hCaE_infin - hCaE_smDlongM) / tau_hCaE)
   with hCaE_infin = (alpha_hCaE / (alpha_hCaE + beta_hCaE)) molecules.um-2, tau_hCaE = (10.0 / (q10 * (alpha_hCaE + beta_hCaE))) molecules.um-2.s-1, beta_hCaE = (E / (F + exp(((G + Voltage_smDlongM) / H)))), H = -10 1, G = 42 1, F = 1 1, E = 0.19, alpha_hCaE = (A / (B + exp(((C + Voltage_smDlongM) / D)))), D = 8 1, C = 32 1, B = 1 1, A = 0.0025
   in smDlongM
27. KC3Gate_z_IO2smM: (nothing) => zKC3_IO2smM [IO2smM]
   modifier: Ca_shell_IO2sm [IO2sm]
   rate = (scaleGate * stim * (zKC3_infin - zKC3_IO2smM) / tau_zKC3)
   with zKC3_infin = (1.0 / (1.0 + alpha_zKC3)) molecules.um-2, alpha_zKC3 = (400.0 / Ca_shell_IO2sm) 1.0E-12 m2.item-1
   in IO2smM
28. KDGate_h_IO1spM: (nothing) => hKD_IO1spM [IO1spM]
   rate = (scaleGate * stim * (hKD_infin - hKD_IO1spM) / tau_hKD)
   with hKD_infin = (alpha_hKD / (alpha_hKD + beta_hKD)) molecules.um-2, tau_hKD = (1.0 / (1.6 * q10 * (alpha_hKD + beta_hKD))) molecules.um-2.s-1, beta_hKD = (E / (F + exp(((G + Voltage_IO1spM) / H)))), H = -8 1, G = 83 1, F = 1 1, E = 0.0055, alpha_hKD = (A / (B + exp(((C + Voltage_IO1spM) / D)))), D = 8 1, C = 89 1, B = 1 1, A = 0.0015
   in IO1spM
29. KDGate_h_IO3spM: (nothing) => hKD_IO3spM [IO3spM]
   rate = (1000.0 * stim * (hKD_infin - hKD_IO3spM) / tau_hKD)
   with hKD_infin = (alpha_hKD / (alpha_hKD + beta_hKD)) molecules.um-2, tau_hKD = (1.0 / (1.6 * q10 * (alpha_hKD + beta_hKD))) molecules.um-2.s-1, beta_hKD = (E / (F + exp(((G + Voltage_IO3spM) / H)))), H = -8 1, G = 83 1, F = 1 1, E = 0.0055, alpha_hKD = (A / (B + exp(((C + Voltage_IO3spM) / D)))), D = 8 1, C = 89 1, B = 1 1, A = 0.0015
   in IO3spM
30. KAGate_h_IO5spM: (nothing) => hKA_IO5spM [IO5spM]
   rate = (1000.0 * stim * (hKA_infin - hKA_IO5spM) / tau_hKA)
   with tau_hKA = (1.0 / (q10 * (alpha_hKA + beta_hKA))) molecules.um-2.s-1, hKA_infin = (alpha_hKA / (alpha_hKA + beta_hKA)) molecules.um-2, beta_hKA = (E / (F + exp(((G + Voltage_IO5spM) / H)))), H = -10 1, G = 13 1, F = 1 1, E = 1.3, alpha_hKA = (A / (B + exp(((C + Voltage_IO5spM) / D)))), D = 8 1, C = 50 1, B = 1 1, A = 0.0175
   in IO5spM
31. K23Gate_m_spine: (nothing) => mK23_SM [SM]
   rate = (1000.0 * spineElectrophysiolon * stim * (mK23_infin - mK23_SM) / tau_mK23)
   with mK23_infin = (25.0 / (25.0 + beta_mK23)), tau_mK23 = (1.0 / (25.0 + beta_mK23)), beta_mK23 = (E / (F + exp(((G + v_SM) / H)))), H = 10 1, G = 5 1, F = 0 1, E = 0.075
   in SM
32. D28kB_d: D28kB_spine [spine] => (nothing)
   modifier: D28kB_adjacent_dendrite [adjacent dendrite]
   rate = (0.75 * spineBiochemon * D * (D28kB_spine - D28kB_adjacent_dendrite) * (rneck ^ 2.0) / lneck / (rspine ^ 3.0))
   with D = 28 um2.s-1
   in spine
33. KDGate_h_IO3smM: (nothing) => hKD_IO3smM [IO3smM]
   rate = (1000.0 * stim * (hKD_infin - hKD_IO3smM) / tau_hKD)
   with hKD_infin = (alpha_hKD / (alpha_hKD + beta_hKD)) molecules.um-2, tau_hKD = (1.0 / (1.6 * q10 * (alpha_hKD + beta_hKD))) molecules.um-2.s-1, beta_hKD = (E / (F + exp(((G + Voltage_IO3smM) / H)))), H = -8 1, G = 83 1, F = 1 1, E = 0.0055, alpha_hKD = (A / (B + exp(((C + Voltage_IO3smM) / D)))), D = 8 1, C = 89 1, B = 1 1, A = 0.0015
   in IO3smM
34. CaEGate_h_SpD0M: (nothing) => hCaE_IO2smM [IO2smM]
   rate = (scaleGate * stim * (hCaE_infin - hCaE_IO2smM) / tau_hCaE)
   with hCaE_infin = (alpha_hCaE / (alpha_hCaE + beta_hCaE)) molecules.um-2, tau_hCaE = (10.0 / (q10 * (alpha_hCaE + beta_hCaE))) molecules.um-2.s-1, beta_hCaE = (E / (F + exp(((G + Voltage_IO2smM) / H)))), H = -10 1, G = 42 1, F = 1 1, E = 0.19, alpha_hCaE = (A / (B + exp(((C + Voltage_IO2smM) / D)))), D = 8 1, C = 32 1, B = 1 1, A = 0.0025
   in IO2smM
35. D28kB_high_deg_adjacent_dendrite: D28kB_high_adjacent_dendrite [adjacent dendrite] => (nothing)
   modifier: D28kB_high_spine [spine]
   rate = (biochemOn * ((D * (rneck ^ 2.0) * (D28kB_high_adjacent_dendrite - D28kB_high_spine) / lneck / (r_d ^ 2.0) / l_star) + (D * (D28kB_high_adjacent_dendrite - D28kB_high_F) / l_star / lc)))
   with D = 28 um2.s-1, D28kB_high_F = 6.98896 uM
   in adjacent dendrite
36. CaEGate_h_IO3spM: (nothing) => hCaE_IO3spM [IO3spM]
   rate = (1000.0 * stim * (hCaE_infin - hCaE_IO3spM) / tau_hCaE)
   with hCaE_infin = (alpha_hCaE / (alpha_hCaE + beta_hCaE)) molecules.um-2, tau_hCaE = (10.0 / (q10 * (alpha_hCaE + beta_hCaE))) molecules.um-2.s-1, beta_hCaE = (E / (F + exp(((G + Voltage_IO3spM) / H)))), H = -10 1, G = 42 1, F = 1 1, E = 0.19, alpha_hCaE = (A / (B + exp(((C + Voltage_IO3spM) / D)))), D = 8 1, C = 32 1, B = 1 1, A = 0.0025
   in IO3spM
37. KC3Gate_m_spine: (nothing) => mKC3_SM [SM]
   rate = (1000.0 * spineElectrophysiolon * stim * (mKC3_infin - mKC3_SM) / tau_mKC3)
   with mKC3_infin = (7.5 / (7.5 + beta_mKC3)) molecules.um-2, tau_mKC3 = (1.0 / (7.5 + beta_mKC3)) molecules.um-2.s-1, beta_mKC3 = (E / (F + exp(((G + v_SM) / H)))) 1.0E-12 m2.item-1, H = 14.9 1, G = -35 1, F = 0 1, E = 0.11 1.0E-12 m2.s.item-1
   in SM
38. KhhGate_m_soma: (nothing) => mKhh_PM [PM]
   rate = (1000.0 * stim * (mKhh_infin - mKhh_PM) / tau_mKhh)
   with tau_mKhh = (1.0 / (q10 * (alpha_mKhh + beta_mKhh))) molecules.um-2.s-1, mKhh_infin = (alpha_mKhh / (alpha_mKhh + beta_mKhh)) molecules.um-2, beta_mKhh = (0.125 * exp( - (0.0125 * (65.0 + v)))), alpha_mKhh = (0.01 * ((10.0 * (abs( - (0.1 * (55.0 + v))) < 1.0E-6) * (1.0 + (0.05 * (55.0 + v)))) - ((abs( - (0.1 * (55.0 + v))) > 1.0E-6) * (55.0 + v) / ( - 1.0 + exp( - (0.1 * (55.0 + v)))))))
   in PM
39. CalciumBuffering_UC1: (nothing) => Ca_shell_IO4sm [IO4sm]
   rate = (bufferon * (Ca_inf - Ca_shell_IO4sm) / taur)
   in IO4sm
40. CaP2Gate_m_IO5spM: (nothing) => mCaP2_IO5spM [IO5spM]
   rate = (1000.0 * stim * (mCaP2_infin - mCaP2_IO5spM) / tau_mCaP2)
   with mCaP2_infin = (alpha_mCaP2 / (alpha_mCaP2 + beta_mCaP2)) molecules.um-2, tau_mCaP2 = (1.0 / (q10 * (alpha_mCaP2 + beta_mCaP2))) molecules.um-2.s-1, beta_mCaP2 = (E / (F + exp(((G + Voltage_IO5spM) / H)))), H = 14.5 1, G = 74 1, F = 1 1, E = 35, alpha_mCaP2 = (A / (B + exp(((C + Voltage_IO5spM) / D)))), D = -12.5 1, C = -8 1, B = 1 1, A = 8.5
   in IO5spM
41. CaP2Gate_m_smoothdistdenshort: (nothing) => mCaP2_smDshortM [smDshortM]
   rate = (1000.0 * stim * (mCaP2_infin - mCaP2_smDshortM) / tau_mCaP2)
   with mCaP2_infin = (alpha_mCaP2 / (alpha_mCaP2 + beta_mCaP2)) molecules.um-2, tau_mCaP2 = (1.0 / (q10 * (alpha_mCaP2 + beta_mCaP2))), beta_mCaP2 = (E / (F + exp(((G + Voltage_smDshortM) / H)))), H = 14.5 1, G = 74 1, F = 1 1, E = 35, alpha_mCaP2 = (A / (B + exp(((C + Voltage_smDshortM) / D)))), D = -12.5 1, C = -8 1, B = 1 1, A = 8.5
   in smDshortM
42. KDGate_m_IO1spM: (nothing) => mKD_IO1spM [IO1spM]
   rate = (scaleGate * stim * (mKD_infin - mKD_IO1spM) / tau_mKD)
   with mKD_infin = (alpha_mKD / (alpha_mKD + beta_mKD)) molecules.um-2, tau_mKD = (10.0 / (q10 * (alpha_mKD + beta_mKD))) molecules.um-2.s-1, beta_mKD = (E / (F + exp(((G + Voltage_IO1spM) / H)))), H = 14.5 1, G = 99 1, F = 1 1, E = 35, alpha_mKD = (A / (B + exp(((C + Voltage_IO1spM) / D)))), D = -12.5 1, C = 17 1, B = 1 1, A = 8.5
   in IO1spM
43. KAGate_m_IO5spM: (nothing) => mKA_IO5spM [IO5spM]
   rate = (1000.0 * stim * (mKA_infin - mKA_IO5spM) / tau_mKA)
   with mKA_infin = (alpha_mKA / (alpha_mKA + beta_mKA)) molecules.um-2, tau_mKA = (1.0 / (q10 * (alpha_mKA + beta_mKA))) molecules.um-2.s-1, beta_mKA = (E / (F + exp(((G + Voltage_IO5spM) / H)))), H = 4 1, G = 30 1, F = 1 1, E = 0.49, alpha_mKA = (A / (B + exp(((C + Voltage_IO5spM) / D)))), D = -12 1, C = 27 1, B = 1 1, A = 1.4
   in IO5spM
44. CaTGate_m_IO3smM: (nothing) => mCaT_IO3smM [IO3smM]
   rate = (1000.0 * stim * (mCaT_infin - mCaT_IO3smM) / tau_mCaT)
   with mCaT_infin = (alpha_mCaT / (alpha_mCaT + beta_mCaT)) molecules.um-2, tau_mCaT = (1.0 / (q10 * (alpha_mCaT + beta_mCaT))) molecules.um-2.s-1, alpha_mCaT = (A / (B + exp(((C + Voltage_IO3smM) / D)))), D = -8 1, C = 21 1, B = 1 1, A = 2.6, beta_mCaT = (E / (F + exp(((G + Voltage_IO3smM) / H)))), H = 4 1, G = 40 1, F = 1 1, E = 0.18
   in IO3smM
45. CaTGate_h_IO5spM: (nothing) => hCaT_IO5spM [IO5spM]
   rate = (1000.0 * stim * (hCaT_infin - hCaT_IO5spM) / tau_hCaT)
   with hCaT_infin = (alpha_hCaT / (alpha_hCaT + beta_hCaT)) molecules.um-2, tau_hCaT = (1.0 / (q10 * (alpha_hCaT + beta_hCaT))) molecules.um-2.s-1, beta_hCaT = (E / (F + exp(((G + Voltage_IO5spM) / H)))), H = -10 1, G = 50 1, F = 1 1, E = 0.19, alpha_hCaT = (A / (B + exp(((C + Voltage_IO5spM) / D)))), D = 8 1, C = 40 1, B = 1 1, A = 0.0025
   in IO5spM
46. CaEGate_m_maindend: (nothing) => mCaE_MM [MM]
   rate = (1000.0 * stim * (mCaE_infin - mCaE_MM) / tau_mCaE)
   with mCaE_infin = (alpha_mCaE / (alpha_mCaE + beta_mCaE)) molecules.um-2, tau_mCaE = (4.0 / (q10 * (alpha_mCaE + beta_mCaE))) molecules.um-2.s-1, beta_mCaE = (E / (F + exp(((G + v_MM) / H)))), H = 4 1, G = 26 1, F = 1 1, E = 0.18, alpha_mCaE = (A / (B + exp(((C + v_MM) / D)))), D = -8 1, C = 7 1, B = 1 1, A = 2.6
   in MM
47. KAGate_m_IO4smM: (nothing) => mKA_IO4smM [IO4smM]
   rate = (1000.0 * stim * (mKA_infin - mKA_IO4smM) / tau_mKA)
   with mKA_infin = (alpha_mKA / (alpha_mKA + beta_mKA)) molecules.um-2, tau_mKA = (1.0 / (q10 * (alpha_mKA + beta_mKA))) molecules.um-2.s-1, beta_mKA = (E / (F + exp(((G + Voltage_IO4smM) / H)))), H = 4 1, G = 30 1, F = 1 1, E = 0.49, alpha_mKA = (A / (B + exp(((C + Voltage_IO4smM) / D)))), D = -12 1, C = 27 1, B = 1 1, A = 1.4
   in IO4smM
48. KMGate_m_adjden: (nothing) => mKM_AM [AM]
   rate = (1000.0 * stim * (mKM_infin - mKM_AM) / tau_mKM)
   with mKM_infin = (1.0 / (1.0 + exp( - (0.1 * (35.0 + v_AM))))) molecules.um-2, tau_mKM = (200.0 / (3.3 * q10 * (exp((0.025 * (35.0 + v_AM))) + exp( - (0.05 * (35.0 + v_AM)))))) molecules.um-2.s-1
   in AM
49. KhhGate_m_spine: (nothing) => mKhh_SM [SM]
   rate = (1000.0 * spineElectrophysiolon * stim * (mKhh_infin - mKhh_SM) / tau_mKhh)
   with tau_mKhh = (1.0 / (q10 * (alpha_mKhh + beta_mKhh))) molecules.um-2.s-1, mKhh_infin = (alpha_mKhh / (alpha_mKhh + beta_mKhh)) molecules.um-2, beta_mKhh = (0.125 * exp( - (0.0125 * (65.0 + v_SM)))), alpha_mKhh = (0.01 * ((10.0 * (abs( - (0.1 * (55.0 + v_SM))) < 1.0E-6) * (1.0 + (0.05 * (55.0 + v_SM)))) - ((abs( - (0.1 * (55.0 + v_SM))) > 1.0E-6) * (55.0 + v_SM) / ( - 1.0 + exp( - (0.1 * (55.0 + v_SM)))))))
   in SM
50. KMGate_m_IO3spM: (nothing) => mKM_IO3spM [IO3spM]
   rate = (1000.0 * stim * (mKM_infin - mKM_IO3spM) / tau_mKM)
   with mKM_infin = (1.0 / (1.0 + exp( - (0.1 * (35.0 + Voltage_IO3spM))))) molecules.um-2, tau_mKM = (200.0 / (3.3 * q10 * (exp((0.025 * (35.0 + Voltage_IO3spM))) + exp( - (0.05 * (35.0 + Voltage_IO3spM)))))) molecules.um-2.s-1
   in IO3spM
51. K23Gate_z_IO6spM: (nothing) => zK23_IO6spM [IO6spM]
   modifier: Ca_shell_IO6sp [IO6sp]
   rate = (1000.0 * stim * (zK23_infin - zK23_IO6spM) / tau_zK23)
   with zK23_infin = (1.0 / (1.0 + alpha_zK23)) molecules.um-2, alpha_zK23 = (20.0 / Ca_shell_IO6sp) 1.0E-12 m2.item-1
   in IO6spM
52. KC3Gate_m_IO6spM: (nothing) => mKC3_IO6spM [IO6spM]
   rate = (1000.0 * stim * (mKC3_infin - mKC3_IO6spM) / tau_mKC3)
   with mKC3_infin = (7.5 / (7.5 + beta_mKC3)) molecules.um-2, tau_mKC3 = (1.0 / (7.5 + beta_mKC3)) molecules.um-2.s-1, beta_mKC3 = (E / (F + exp(((G + Voltage_IO6spM) / H)))) 1.0E-12 m2.item-1, H = 14.9 1, G = -35 1, F = 0 1, E = 0.11 1.0E-12 m2.s.item-1
   in IO6spM
53. CD28k_high_binding_adjacent dendrite: Ca_adjacent_dendrite [adjacent dendrite] + D28k_high_adjacent_dendrite [adjacent dendrite] <=> D28kB_high_adjacent_dendrite [adjacent dendrite]
   rate = (((Kf * Ca_adjacent_dendrite) * D28k_high_adjacent_dendrite) - (Kr * D28kB_high_adjacent_dendrite))
   with Kf = (5.5 * biochemOn) s-1.uM-1, Kr = (2.6 * biochemOn) s-1
   in adjacent dendrite
54. CaEGate_h_IO5spM: (nothing) => hCaE_IO5spM [IO5spM]
   rate = (1000.0 * stim * (hCaE_infin - hCaE_IO5spM) / tau_hCaE)
   with hCaE_infin = (alpha_hCaE / (alpha_hCaE + beta_hCaE)) molecules.um-2, tau_hCaE = (10.0 / (q10 * (alpha_hCaE + beta_hCaE))) molecules.um-2.s-1, beta_hCaE = (E / (F + exp(((G + Voltage_IO5spM) / H)))), H = -10 1, G = 42 1, F = 1 1, E = 0.19, alpha_hCaE = (A / (B + exp(((C + Voltage_IO5spM) / D)))), D = 8 1, C = 32 1, B = 1 1, A = 0.0025
   in IO5spM
55. KhhGate_m_IO1spM: (nothing) => mKhh_IO1spM [IO1spM]
   rate = (scaleGate * stim * (mKhh_infin - mKhh_IO1spM) / tau_mKhh)
   with tau_mKhh = (1.0 / (q10 * (alpha_mKhh + beta_mKhh))) molecules.um-2.s-1, mKhh_infin = (alpha_mKhh / (alpha_mKhh + beta_mKhh)) molecules.um-2, beta_mKhh = (0.125 * exp( - (0.0125 * (65.0 + Voltage_IO1spM)))), alpha_mKhh = (0.01 * ((10.0 * (abs( - (0.1 * (55.0 + Voltage_IO1spM))) < 1.0E-6) * (1.0 + (0.05 * (55.0 + Voltage_IO1spM)))) - ((abs( - (0.1 * (55.0 + Voltage_IO1spM))) > 1.0E-6) * (55.0 + Voltage_IO1spM) / ( - 1.0 + exp( - (0.1 * (55.0 + Voltage_IO1spM)))))))
   in IO1spM
56. K23Gate_z_smoothdistdenshort: (nothing) => zK23_smDshortM [smDshortM]
   modifiers: Ca_shell_smooth_distal_dendrite_short [smooth distal dendrite short], Ca_smooth_distal_dendrite_short [smooth distal dendrite short]
   rate = (1000.0 * stim * (zK23_infin - zK23_smDshortM) / tau_zK23)
   with zK23_infin = (1.0 / (1.0 + alpha_zK23)) molecules.um-2, alpha_zK23 = (20.0 / (Ca_shell_smooth_distal_dendrite_short + Ca_smooth_distal_dendrite_short - Ca_basal)) 1.0E-12 m2.item-1
   in smDshortM
57. KC3Gate_z_IO4spM: (nothing) => zKC3_IO4spM [IO4spM]
   modifier: Ca_shell_IO4sp [IO4sp]
   rate = (1000.0 * stim * (zKC3_infin - zKC3_IO4spM) / tau_zKC3)
   with zKC3_infin = (1.0 / (1.0 + alpha_zKC3)) molecules.um-2, alpha_zKC3 = (400.0 / Ca_shell_IO4sp) 1.0E-12 m2.item-1
   in IO4spM
58. CaEGate_m_IO3smM: (nothing) => mCaE_IO3smM [IO3smM]
   rate = (1000.0 * stim * (mCaE_infin - mCaE_IO3smM) / tau_mCaE)
   with mCaE_infin = (alpha_mCaE / (alpha_mCaE + beta_mCaE)) molecules.um-2, tau_mCaE = (4.0 / (q10 * (alpha_mCaE + beta_mCaE))) molecules.um-2.s-1, beta_mCaE = (E / (F + exp(((G + Voltage_IO3smM) / H)))), H = 4 1, G = 26 1, F = 1 1, E = 0.18, alpha_mCaE = (A / (B + exp(((C + Voltage_IO3smM) / D)))), D = -8 1, C = 7 1, B = 1 1, A = 2.6
   in IO3smM
59. KDGate_m_IO4smM: (nothing) => mKD_IO4smM [IO4smM]
   rate = (1000.0 * stim * (mKD_infin - mKD_IO4smM) / tau_mKD)
   with mKD_infin = (alpha_mKD / (alpha_mKD + beta_mKD)) molecules.um-2, tau_mKD = (10.0 / (q10 * (alpha_mKD + beta_mKD))) molecules.um-2.s-1, beta_mKD = (E / (F + exp(((G + Voltage_IO4smM) / H)))), H = 14.5 1, G = 99 1, F = 1 1, E = 35, alpha_mKD = (A / (B + exp(((C + Voltage_IO4smM) / D)))), D = -12.5 1, C = 17 1, B = 1 1, A = 8.5
   in IO4smM
60. KC3Gate_z_IO1smM: (nothing) => zKC3_IO1smM [IO1smM]
   modifier: Ca_shell_IO1sm [IO1sm]
   rate = (scaleGate * stim * (zKC3_infin - zKC3_IO1smM) / tau_zKC3)
   with zKC3_infin = (1.0 / (1.0 + alpha_zKC3)) molecules.um-2, alpha_zKC3 = (400.0 / Ca_shell_IO1sm) 1.0E-12 m2.item-1
   in IO1smM
61. K23Gate_m_IO1smM: (nothing) => mK23_IO1smM [IO1smM]
   rate = (scaleGate * stim * (mK23_infin - mK23_IO1smM) / tau_mK23)
   with mK23_infin = (25.0 / (25.0 + beta_mK23)), tau_mK23 = (1.0 / (25.0 + beta_mK23)), beta_mK23 = (E / (F + exp(((G + Voltage_IO1smM) / H)))), H = 10 1, G = 5 1, F = 0 1, E = 0.075 1.0E-12 m2.s.item-1
   in IO1smM
62. CaEGate_h_spine: (nothing) => hCaE_SM [SM]
   rate = (1000.0 * spineElectrophysiolon * stim * (hCaE_infin - hCaE_SM) / tau_hCaE)
   with hCaE_infin = (alpha_hCaE / (alpha_hCaE + beta_hCaE)) molecules.um-2, tau_hCaE = (10.0 / (q10 * (alpha_hCaE + beta_hCaE))) molecules.um-2.s-1, beta_hCaE = (E / (F + exp(((G + v_SM) / H)))), H = -10 mV, G = 42 mV, F = 1 1, E = 0.19, alpha_hCaE = (A / (B + exp(((C + v_SM) / D)))), D = 8 mV, C = 32 mV, B = 1 1, A = 0.0025
   in SM
63. CaEGate_h_IO1spM: (nothing) => hCaE_IO1spM [IO1spM]
   rate = (scaleGate * stim * (hCaE_infin - hCaE_IO1spM) / tau_hCaE)
   with hCaE_infin = (alpha_hCaE / (alpha_hCaE + beta_hCaE)) molecules.um-2, tau_hCaE = (10.0 / (q10 * (alpha_hCaE + beta_hCaE))) molecules.um-2.s-1, beta_hCaE = (E / (F + exp(((G + Voltage_IO1spM) / H)))), H = -10 1, G = 42 1, F = 1 1, E = 0.19, alpha_hCaE = (A / (B + exp(((C + Voltage_IO1spM) / D)))), D = 8 1, C = 32 1, B = 1 1, A = 0.0025
   in IO1spM
64. CaEGate_h_IO6spM: (nothing) => hCaE_IO6spM [IO6spM]
   rate = (1000.0 * stim * (hCaE_infin - hCaE_IO6spM) / tau_hCaE)
   with hCaE_infin = (alpha_hCaE / (alpha_hCaE + beta_hCaE)) molecules.um-2, tau_hCaE = (10.0 / (q10 * (alpha_hCaE + beta_hCaE))) molecules.um-2.s-1, beta_hCaE = (E / (F + exp(((G + Voltage_IO6spM) / H)))), H = -10 1, G = 42 1, F = 1 1, E = 0.19, alpha_hCaE = (A / (B + exp(((C + Voltage_IO6spM) / D)))), D = 8 1, C = 32 1, B = 1 1, A = 0.0025
   in IO6spM
65. CaP2Gate_m_IO2spM: (nothing) => mCaP2_IO2spM [IO2spM]
   rate = (scaleGate * stim * (mCaP2_infin - mCaP2_IO2spM) / tau_mCaP2)
   with mCaP2_infin = (alpha_mCaP2 / (alpha_mCaP2 + beta_mCaP2)) molecules.um-2, tau_mCaP2 = (1.0 / (q10 * (alpha_mCaP2 + beta_mCaP2))) molecules.um-2.s-1, beta_mCaP2 = (E / (F + exp(((G + Voltage_IO2spM) / H)))), H = 14.5 1, G = 74 1, F = 1 1, E = 35, alpha_mCaP2 = (A / (B + exp(((C + Voltage_IO2spM) / D)))), D = -12.5 1, C = -8 1, B = 1 1, A = 8.5
   in IO2spM
66. CD28k_high: D28k_high_spine [spine] + Ca_spine [spine] <=> D28kB_high_spine [spine]
   rate = (((Kf * D28k_high_spine) * Ca_spine) - (Kr * D28kB_high_spine))
   with Kf = (5.5 * spineBiochemon) s-1.uM-1, Kr = (2.6 * spineBiochemon) s-1
   in spine
67. CaEGate_h_maindend: (nothing) => hCaE_MM [MM]
   rate = (1000.0 * stim * (hCaE_infin - hCaE_MM) / tau_hCaE)
   with hCaE_infin = (alpha_hCaE / (alpha_hCaE + beta_hCaE)) molecules.um-2, tau_hCaE = (10.0 / (q10 * (alpha_hCaE + beta_hCaE))) molecules.um-2.s-1, beta_hCaE = (E / (F + exp(((G + v_MM) / H)))), H = -10 1, G = 42 1, F = 1 1, E = 0.19, alpha_hCaE = (A / (B + exp(((C + v_MM) / D)))), D = 8 1, C = 32 1, B = 1 1, A = 0.0025
   in MM
68. KC3Gate_m_adjden: (nothing) => mKC3_AM [AM]
   rate = (1000.0 * stim * (mKC3_infin - mKC3_AM) / tau_mKC3)
   with mKC3_infin = (7.5 / (7.5 + beta_mKC3)) molecules.um-2, tau_mKC3 = (1.0 / (7.5 + beta_mKC3)) molecules.um-2.s-1, beta_mKC3 = (E / (F + exp(((G + v_AM) / H)))) 1.0E-12 m2.item-1, H = 14.9 1, G = -35 1, F = 0 1, E = 0.11 1.0E-12 m2.s.item-1
   in AM
69. K23Gate_m_IO2smM: (nothing) => mK23_IO2smM [IO2smM]
   rate = (scaleGate * stim * (mK23_infin - mK23_IO2smM) / tau_mK23)
   with mK23_infin = (25.0 / (25.0 + beta_mK23)), tau_mK23 = (1.0 / (25.0 + beta_mK23)), beta_mK23 = (E / (F + exp(((G + Voltage_IO2smM) / H)))), H = 10 1, G = 5 1, F = 0 1, E = 0.075 1.0E-24 m2.s.item-1
   in IO2smM
70. K23Gate_m_IO5spM: (nothing) => mK23_IO5spM [IO5spM]
   rate = (1000.0 * stim * (mK23_infin - mK23_IO5spM) / tau_mK23)
   with mK23_infin = (25.0 / (25.0 + beta_mK23)), tau_mK23 = (1.0 / (25.0 + beta_mK23)), beta_mK23 = (E / (F + exp(((G + Voltage_IO5spM) / H)))), H = 10 1, G = 5 1, F = 0 1, E = 0.075 1.0E-12 m2.s.item-1
   in IO5spM
71. K23Gate_m_IO3smM: (nothing) => mK23_IO3smM [IO3smM]
   rate = (1000.0 * stim * (mK23_infin - mK23_IO3smM) / tau_mK23)
   with mK23_infin = (25.0 / (25.0 + beta_mK23)), tau_mK23 = (1.0 / (25.0 + beta_mK23)), beta_mK23 = (E / (F + exp(((G + Voltage_IO3smM) / H)))), H = 10 1, G = 5 1, F = 0 1, E = 0.075 1.0E-12 m2.s.item-1
   in IO3smM
72. CaD28k_med: Ca_spine [spine] + D28k_spine [spine] <=> D28kB_spine [spine]
   rate = (((Kf * Ca_spine) * D28k_spine) - (Kr * D28kB_spine))
   with Kf = (43.5 * spineBiochemon) s-1.uM-1, Kr = (35.8 * spineBiochemon) s-1
   in spine
73. CaTGate_h_IO4smM: (nothing) => hCaT_IO4smM [IO4smM]
   rate = (1000.0 * stim * (hCaT_infin - hCaT_IO4smM) / tau_hCaT)
   with hCaT_infin = (alpha_hCaT / (alpha_hCaT + beta_hCaT)) molecules.um-2, tau_hCaT = (1.0 / (q10 * (alpha_hCaT + beta_hCaT))) molecules.um-2.s-1, beta_hCaT = (E / (F + exp(((G + Voltage_IO4smM) / H)))), H = -10 1, G = 50 1, F = 1 1, E = 0.19, alpha_hCaT = (A / (B + exp(((C + Voltage_IO4smM) / D)))), D = 8 1, C = 40 1, B = 1 1, A = 0.0025
   in IO4smM
74. CaP2Gate_m_smoothdistdenlong: (nothing) => mCaP2_smDlongM [smDlongM]
   rate = (1000.0 * stim * (mCaP2_infin - mCaP2_smDlongM) / tau_mCaP2)
   with mCaP2_infin = (alpha_mCaP2 / (alpha_mCaP2 + beta_mCaP2)) molecules.um-2, tau_mCaP2 = (1.0 / (q10 * (alpha_mCaP2 + beta_mCaP2))), beta_mCaP2 = (E / (F + exp(((G + Voltage_smDlongM) / H)))), H = 14.5 1, G = 74 1, F = 1 1, E = 35, alpha_mCaP2 = (A / (B + exp(((C + Voltage_smDlongM) / D)))), D = -12.5 1, C = -8 1, B = 1 1, A = 8.5
   in smDlongM
75. KDGate_m_IO3spM: (nothing) => mKD_IO3spM [IO3spM]
   rate = (1000.0 * stim * (mKD_infin - mKD_IO3spM) / tau_mKD)
   with mKD_infin = (alpha_mKD / (alpha_mKD + beta_mKD)) molecules.um-2, tau_mKD = (10.0 / (q10 * (alpha_mKD + beta_mKD))) molecules.um-2.s-1, beta_mKD = (E / (F + exp(((G + Voltage_IO3spM) / H)))), H = 14.5 1, G = 99 1, F = 1 1, E = 35, alpha_mKD = (A / (B + exp(((C + Voltage_IO3spM) / D)))), D = -12.5 1, C = 17 1, B = 1 1, A = 8.5
   in IO3spM
76. CGB_d: CGB_spine [spine] => (nothing)
   modifier: CGB_adjacent_dendrite [adjacent dendrite]
   rate = (0.75 * cgbon * spineBiochemon * D * (CGB_spine - CGB_adjacent_dendrite) * (rneck ^ 2.0) / lneck / (rspine ^ 3.0))
   with D = 15 um2.s-1
   in spine
77. K23Gate_z_IO2smM: (nothing) => zK23_IO2smM [IO2smM]
   modifier: Ca_shell_IO2sm [IO2sm]
   rate = (scaleGate * stim * (zK23_infin - zK23_IO2smM) / tau_zK23)
   with zK23_infin = (1.0 / (1.0 + alpha_zK23)) molecules.um-2, alpha_zK23 = (20.0 / Ca_shell_IO2sm) 1.0E-12 m2.item-1
   in IO2smM
78. reaction0: h_ER_SM [ER_SM] => (nothing)
   modifier: Ca_spine [spine]
   rate = - (spineBiochemon * (Kinh - ((Ca_spine + Kinh) * h_ER_SM)) * Kon)
   with Kinh = 0.2 uM, Kon = 2.7 molecules.um-2.uM-1.s-1
   in ER_SM
79. D28kB_high_d: D28kB_high_spine [spine] => (nothing)
   modifier: D28kB_high_adjacent_dendrite [adjacent dendrite] (lowers the rate)
   rate = (0.75 * spineBiochemon * D * (D28kB_high_spine - D28kB_high_adjacent_dendrite) * (rneck ^ 2.0) / lneck / (rspine ^ 3.0))
   with D = 28 um2.s-1
   in spine
80. KhhGate_m_adjden: (nothing) => mKhh_AM [AM]
   rate = (1000.0 * stim * (mKhh_infin - mKhh_AM) / tau_mKhh)
   with tau_mKhh = (1.0 / (q10 * (alpha_mKhh + beta_mKhh))) molecules.um-2.s-1, mKhh_infin = (alpha_mKhh / (alpha_mKhh + beta_mKhh)) molecules.um-2, beta_mKhh = (0.125 * exp( - (0.0125 * (65.0 + v_AM)))), alpha_mKhh = (0.01 * ((10.0 * (abs( - (0.1 * (55.0 + v_AM))) < 1.0E-6) * (1.0 + (0.05 * (55.0 + v_AM)))) - ((abs( - (0.1 * (55.0 + v_AM))) > 1.0E-6) * (55.0 + v_AM) / ( - 1.0 + exp( - (0.1 * (55.0 + v_AM)))))))
   in AM
81. KMGate_m_IO6spM: (nothing) => mKM_IO6spM [IO6spM]
   rate = (1000.0 * stim * (mKM_infin - mKM_IO6spM) / tau_mKM)
   with mKM_infin = (1.0 / (1.0 + exp( - (0.1 * (35.0 + Voltage_IO6spM))))) molecules.um-2, tau_mKM = (200.0 / (3.3 * q10 * (exp((0.025 * (35.0 + Voltage_IO6spM))) + exp( - (0.05 * (35.0 + Voltage_IO6spM)))))) molecules.um-2.s-1
   in IO6spM
82. KMGate_m_IO1spM: (nothing) => mKM_IO1spM [IO1spM]
   rate = (scaleGate * stim * (mKM_infin - mKM_IO1spM) / tau_mKM)
   with mKM_infin = (1.0 / (1.0 + exp( - (0.1 * (35.0 + Voltage_IO1spM))))) molecules.um-2, tau_mKM = (200.0 / (3.3 * q10 * (exp((0.025 * (35.0 + Voltage_IO1spM))) + exp( - (0.05 * (35.0 + Voltage_IO1spM)))))) molecules.um-2.s-1
   in IO1spM
83. KC3Gate_z_IO3smM: (nothing) => zKC3_IO3smM [IO3smM]
   modifier: Ca_shell_IO3sm [IO3sm]
   rate = (1000.0 * stim * (zKC3_infin - zKC3_IO3smM) / tau_zKC3)
   with zKC3_infin = (1.0 / (1.0 + alpha_zKC3)) molecules.um-2, alpha_zKC3 = (400.0 / Ca_shell_IO3sm) 1.0E-12 m2.item-1
   in IO3smM
84. CGB_deg_adjacent_dendrite: CGB_adjacent_dendrite [adjacent dendrite] => (nothing)
   modifier: CGB_spine [spine]
   rate = (biochemOn * cgbon * ((D * (rneck ^ 2.0) * (CGB_adjacent_dendrite - CGB_spine) / lneck / (r_d ^ 2.0) / l_star) + (D * (CGB_adjacent_dendrite - CGB_F) / l_star / lc)))
   with D = 15 um2.s-1, CGB_F = 0.90382 uM
   in adjacent dendrite
85. KAGate_h_spinydistden: (nothing) => hKA_spDM [spDM]
   rate = (1000.0 * stim * (hKA_infin - hKA_spDM) / tau_hKA)
   with tau_hKA = (1.0 / (q10 * (alpha_hKA + beta_hKA))), hKA_infin = (alpha_hKA / (alpha_hKA + beta_hKA)) molecules.um-2, beta_hKA = (E / (F + exp(((G + v_spinyDM) / H)))), H = -10 1, G = 13 1, F = 1 1, E = 1.3, alpha_hKA = (A / (B + exp(((C + v_spinyDM) / D)))), D = 8 1, C = 50 1, B = 1 1, A = 0.0175, v_spinyDM = Voltage_spDM mV
   in spDM
86. CalciumBuffering_SpinyDendrite3: (nothing) => Ca_shell_IO3sp [IO3sp]
   rate = (bufferon * (Ca_inf - Ca_shell_IO3sp) / taur)
   in IO3sp
87. KDGate_h_maindend: (nothing) => hKD_MM [MM]
   rate = (1000.0 * stim * (hKD_infin - hKD_MM) / tau_hKD)
   with hKD_infin = (alpha_hKD / (alpha_hKD + beta_hKD)) molecules.um-2, tau_hKD = (1.0 / (1.6 * q10 * (alpha_hKD + beta_hKD))) molecules.um-2.s-1, beta_hKD = (E / (F + exp(((G + v_MM) / H)))), H = -8 1, G = 83 1, F = 1 1, E = 0.0055, alpha_hKD = (A / (B + exp(((C + v_MM) / D)))), D = 8 1, C = 89 1, B = 1 1, A = 0.0015
   in MM
88. KC3Gate_z_IO2spM: (nothing) => zKC3_IO2spM [IO2spM]
   modifier: Ca_shell_IO2sp [IO2sp]
   rate = (scaleGate * stim * (zKC3_infin - zKC3_IO2spM) / tau_zKC3)
   with zKC3_infin = (1.0 / (1.0 + alpha_zKC3)) molecules.um-2, alpha_zKC3 = (400.0 / Ca_shell_IO2sp) 1.0E-12 m2.item-1
   in IO2spM
89. CaTGate_h_IO1smM: (nothing) => hCaT_IO1smM [IO1smM]
   rate = (scaleGate * stim * (hCaT_infin - hCaT_IO1smM) / tau_hCaT)
   with hCaT_infin = (alpha_hCaT / (alpha_hCaT + beta_hCaT)) molecules.um-2, tau_hCaT = (1.0 / (q10 * (alpha_hCaT + beta_hCaT))) molecules.um-2.s-1, beta_hCaT = (E / (F + exp(((G + Voltage_IO1smM) / H)))), H = -10 1, G = 50 1, F = 1 1, E = 0.19, alpha_hCaT = (A / (B + exp(((C + Voltage_IO1smM) / D)))), D = 8 1, C = 40 1, B = 1 1, A = 0.0025
   in IO1smM
90. CalciumBuffering_SmoothDendrite0: (nothing) => Ca_shell_IO1sm [IO1sm]
   rate = (bufferon * (Ca_inf - Ca_shell_IO1sm) / taur)
   in IO1sm
91. CaEGate_m_spinydistden: (nothing) => mCaE_spDM [spDM]
   rate = (1000.0 * stim * (mCaE_infin - mCaE_spDM) / tau_mCaE)
   with mCaE_infin = (alpha_mCaE / (alpha_mCaE + beta_mCaE)) molecules.um-2, tau_mCaE = (4.0 / (q10 * (alpha_mCaE + beta_mCaE))) molecules.um-2.s-1, beta_mCaE = (E / (F + exp(((G + v_spinyDM) / H)))), H = 4 1, G = 26 1, F = 1 1, E = 0.18, alpha_mCaE = (A / (B + exp(((C + v_spinyDM) / D)))), D = -8 1, C = 7 1, B = 1 1, A = 2.6, v_spinyDM = Voltage_spDM mV
   in spDM
92. KhhGate_m_smoothdistdenlong: (nothing) => mKhh_smDlongM [smDlongM]
   rate = (1000.0 * stim * (mKhh_infin - mKhh_smDlongM) / tau_mKhh)
   with tau_mKhh = (1.0 / (q10 * (alpha_mKhh + beta_mKhh))) molecules.um-2.s-1, mKhh_infin = (alpha_mKhh / (alpha_mKhh + beta_mKhh)) molecules.um-2, beta_mKhh = (0.125 * exp( - (0.0125 * (65.0 + Voltage_smDlongM)))), alpha_mKhh = (0.01 * ((10.0 * (abs( - (0.1 * (55.0 + Voltage_smDlongM))) < 1.0E-6) * (1.0 + (0.05 * (55.0 + Voltage_smDlongM)))) - ((abs( - (0.1 * (55.0 + Voltage_smDlongM))) > 1.0E-6) * (55.0 + Voltage_smDlongM) / ( - 1.0 + exp( - (0.1 * (55.0 + Voltage_smDlongM)))))))
   in smDlongM